Pathway: ergothioneine biosynthesis
Organism: Aspergillus fumigatus (strain ATCC MYA-4609 / CBS 101355 / FGSC A1100 / Af293) (Neosartorya fumigata)

Class: Amino-acid biosynthesis

Member: Hercynylcysteine sulfoxide lyase, gene egt2A, UniProt A4D9B0, EC 4.4.1.-
  S-(hercyn-2-yl)-L-cysteine S-oxide + AH2 + H(+) => ergothioneine + pyruvate + A + NH4(+) [RHEA:42688]
  Cofactors: pyridoxal 5'-phosphate
  Function: Protein involved in the biosynthesis of ergothioneine (ERG), an unusual thio-histidine betaine amino acid that acts as an antioxidant against peroxide in conidia and contributes to conidial longevity (By similarity). Catalyzes the conversion of hercynylcysteine sulfoxide to ergothioneine (EGT) by cleaving the cysteine residue at the sulfur atom, the last step in the biosynthesis pathway of ergothioneine (By similarity). Surprisingly, egtA is sufficient for biosynthesis of ERG when heterologously expressed in Saccharomyces cerevisiae and coeExpression of egtA with the egt2A decreases the level of EGT production (PubMed:36142753).
  Evidence for the pathway: by similarity
Member: Ergothioneine biosynthesis protein A, gene egtA, UniProt Q4WZV3, EC 2.1.1.44, 1.21.3.10
  L-histidine + 3 S-adenosyl-L-methionine => hercynine + 3 S-adenosyl-L-homocysteine + 3 H(+) [RHEA:38471]
  hercynine + L-cysteine + O2 => S-(hercyn-2-yl)-L-cysteine S-oxide + H2O [RHEA:42704]
  Cofactors: Fe(2+)
  Evidence for the pathway: experimental (PMID:27748436)
